L-arginine biosynthesis in Escherichia coli (strain UTI89 / UPEC)

Class: Amino-acid biosynthesis

Regulator: Arginine repressor, gene argR (UTI89_C3668), UniProt Q1R6A2
  Location: Cytoplasm
  Function: Regulates arginine biosynthesis genes.

Sub-pathway: L-arginine from L-ornithine and carbamoyl phosphate
Step 2 of 3: Argininosuccinate synthase, gene argG (UTI89_C3604), UniProt Q1R6G5, EC 6.3.4.5
  L-citrulline + L-aspartate + ATP = 2-(N(omega)-L-arginino)succinate + AMP + diphosphate + H(+) [RHEA:10932]
  Location: Cytoplasm
  Evidence for the pathway: by sequence model
Step 3 of 3: Argininosuccinate lyase, gene argH (UTI89_C4551), UniProt Q1R3V1, EC 4.3.2.1
  2-(N(omega)-L-arginino)succinate = fumarate + L-arginine [RHEA:24020]
  Location: Cytoplasm
  Evidence for the pathway: by sequence model

Sub-pathway: N(2)-acetyl-L-ornithine from L-glutamate
Step 2 of 4: Acetylglutamate kinase, gene argB (UTI89_C4550), UniProt Q1R3V2, EC 2.7.2.8
  N-acetyl-L-glutamate + ATP = N-acetyl-L-glutamyl 5-phosphate + ADP [RHEA:14629]
  Location: Cytoplasm
  Evidence for the pathway: by sequence model
